Drug: Milenperone (USAN/INN)
KEGG drug D02628

[Properties]
  Formula: C22H23ClFN3O2
  Exact mass: 415.1463
  Mol weight: 415.89

[Efficacy]
  Antipsychotic

[Interactions]
  Drug interaction

[Class]
  Neuropsychiatric agent
  DG03200  Antipsychotic agent
  DG01940  Butyrophenone derivative

[Classification]
  Drug groups > Neuropsychiatric agent > DG03200  Antipsychotic agent > DG01940  Butyrophenone derivative

[Comment]
  Butyrophenone derivative

[Cross-references]
  CAS: 59831-64-0
  PubChem: 17396798
  LigandBox: D02628
  NIKKAJI: J18.320B
